Kinetic measurements of one enzymatic reaction
Armoracia rusticana: peroxidase (EC 1.11.1.7), PRXC1A (P00433). Source: Reactivity of horseradish peroxidase compound II toward substrates: kinetic evidence for a two-step mechanism (PMID 11052672).
  forward direction; rate law Ping Pong; 25 °C; Vmax 9.4e-07 ± 1e-07 M s^-1, Km(H2O2) 3.44e-05 ± 5e-06 M, concentration(unknown compound) 1e-09 M, concentration(H2O2) 0 to 0.0002 M, Km(3,4-Dihydroxyphenylacetate) 0.0084 ± 0.0006 M, concentration(3,4-Dihydroxyphenylacetate) 0 to 0.025 M, kcat 469 ± 49 s^-1

Reaction: H2O2 + 3,4-Dihydroxyphenylacetate <-> 2 H2O + 2-(3,4-Dioxocyclohexa-1,5-dien-1-yl)acetic acid (SABIO-RK)